ywdL
Bacillus subtilis 168, DBTBS 4.1

Genes
Genes Synonyms Direction Genome position Function COG ID
ywdL gerQ, ipa-62r + 3893441..3893986

 

Operon evidence: Genome analysis; upstream and downstream genes are on the opposite strand
Reference: Presecan E, et al. (1997)

Promoters

Binding factor Regulation Location Absolute position Binding seq.(cis-element) Experimental evidence
SigE Promoter -46:+7 3893279..3893331 GTTCTTTTTCAGCATAATCCAAGCATCAGCCTCATAAGGTGAAAGAGATAAAA Ragkousi K, et al. (2003): PE RG

Terminator

Terminator sequence Absolute position Position from stop codon Free energy [kcal/mol] Downstream of
AAAAAGCCAATCACTCATATGATGAGGATTGGCTTTTTTGTTTATAGA
     >>>>>>>>>>>>>   <<<<<<<<<<<<
3893994..3894021
8..35
-17.9
ywdL
